Pathway figure: A proposed mechanism of action for the protective effect of PDTC in DON-mediated mitochondrial dysfunction and apoptosis
Paper: Pyrrolidine Dithiocarbamate (PDTC) Inhibits DON-Induced Mitochondrial Dysfunction and Apoptosis via the NF-κB/iNOS Pathway. Dan Wan, et al. Oxid Med Cell Longev. 2018;2018:1324173. PMC6286745, F6
Automatic matches of the figure's words to Homo sapiens gene names (unchecked): NFKB1, RELA, SYT1, GORASP1, WNK1, CD40, ARHGEF7, ASCC1, H3P40, NOS2, ISYNA1, NFKBIA

Caption: A proposed mechanism of action for the protective effect of PDTC in DON-mediated mitochondrial dysfunction and apoptosis. DON indirectly activates the NF-κB signal pathway via the classical route of IκB/NF-κB p65 signaling. PDTC inhibits the translocation of NF-κB p65 and the transcription of iNOS, and thereby protects cells from mitochondrial dysfunction and cell apoptosis.
